Pathway figure: Cell Wall Proteome Profiling of a Candida albicans Fluconazole-Resistant Strain from a Lebanese Hospital Patient Using Tandem Mass Spectrometry—A Pilot Study
Paper: Cell Wall Proteome Profiling of a Candida albicans Fluconazole-Resistant Strain from a Lebanese Hospital Patient Using Tandem Mass Spectrometry—A Pilot Study. Andy Awad, et al. Microorganisms. 2021 Jun;9(6):1161. PMC8229660, F1
Automatic matches of the figure's words to Homo sapiens gene names (unchecked): IMMT, IDI1, PPP1R1A, APEX2, SULT1A2, ENO1, ENO2, ENO3, ENO4, RO60, HSP90AA1, HSP90B1, TRAP1, HSP90AB1, SOD1, AQP9, ELOVL1, UTS2R, CNTN3, ARFGEF1, MYCBP2, PLEKHB1, CDR1, RABAC1, CDKN2A, S100A4, SAI1, NLRP2

Caption: Prediction map of the protein–protein interactions among the identified cell wall proteins in the fluconazole-resistant C. albicans strain. The map was constructed using STRING database (version 11.0) with a minimum confidence score of 0.4 where line thickness reflects the strength of data support. Joint proteins function in interconnected pathways. Colored nodes refer to proteins with biological process related to drug metabolic process (green), cellular response to drug (yellow), response to fungicide (red), and/or ergosterol biosynthetic pathway (blue). Filled nodes refer to proteins with known or predicted structures whereas empty nodes refer to proteins with unknown structures.
